Target: FZD3+LRP6
Organism: Homo sapiens
Identifier: complex of O75581_Q9NPG1

Regulation collected from pathway and interaction resources:
- WNT2 (Protein Wnt-2) acts on FZD3+LRP6 [CellChatDB, CellPhoneDB, Cellinker, ICELLNET; PMID 23209147, 24032637, 35303793]
- WNT3A (Protein Wnt-3a) acts on FZD3+LRP6 [CellChatDB, CellPhoneDB, Cellinker, ICELLNET; PMID 23209147, 24032637, 35303793]
- WNT5A (Protein Wnt-5a) acts on FZD3+LRP6 [CellPhoneDB, ICELLNET; PMID 24032637, 35303793]
- WNT1 (Proto-oncogene Wnt-1) acts on FZD3+LRP6 [CellChatDB, CellPhoneDB, HPMR; PMID 23209147]
- WNT10A (Protein Wnt-10a) acts on FZD3+LRP6 [CellChatDB, Cellinker; PMID 23209147]
- WNT10B (Protein Wnt-10b) acts on FZD3+LRP6 [CellChatDB, Cellinker; PMID 23209147]
- WNT16 (Protein Wnt-16) acts on FZD3+LRP6 [CellChatDB, CellPhoneDB, Cellinker; PMID 23209147]
- WNT2B (Protein Wnt-2b) acts on FZD3+LRP6 [CellChatDB, CellPhoneDB, Cellinker; PMID 23209147]
- WNT3 (Proto-oncogene Wnt-3) acts on FZD3+LRP6 [CellChatDB, CellPhoneDB, Cellinker; PMID 23209147]
- WNT4 (Protein Wnt-4) acts on FZD3+LRP6 [CellChatDB, CellPhoneDB, Cellinker; PMID 23209147]
- WNT6 (Protein Wnt-6) acts on FZD3+LRP6 [CellChatDB, CellPhoneDB, Cellinker; PMID 23209147]
- WNT7A (Protein Wnt-7a) acts on FZD3+LRP6 [CellChatDB, CellPhoneDB, Cellinker; PMID 23209147]
- WNT7B (Protein Wnt-7b) acts on FZD3+LRP6 [CellChatDB, CellPhoneDB, Cellinker; PMID 23209147]
- WNT8A (Protein Wnt-8a) acts on FZD3+LRP6 [CellChatDB, CellPhoneDB, Cellinker; PMID 23209147]
- WNT8B (Protein Wnt-8b) acts on FZD3+LRP6 [CellChatDB, CellPhoneDB, Cellinker; PMID 23209147]
- WNT9A (Protein Wnt-9a) acts on FZD3+LRP6 [CellChatDB, CellPhoneDB, Cellinker; PMID 23209147]
- WNT9B (Protein Wnt-9b) acts on FZD3+LRP6 [CellChatDB, CellPhoneDB, Cellinker; PMID 23209147]
- Signalling regulators without a cited paper, each inhibits FZD3+LRP6: APCDD1, RNF43, ZNRF3 [CellChatDB-cofactors]
- Signalling regulators without a cited paper, each activates FZD3+LRP6: BAMBI [CellChatDB-cofactors]

Intercellular roles and location: cell surface, cell surface ligand, intracellular, plasma membrane, receptor, transmembrane